Ligand: allitinib
Type: synthetic organic

Targets:
1. epidermal growth factor receptor [EGFR] (inhibitor, inhibition; pIC50 9.3; human; PMID 21789172)
2. erb-b2 receptor tyrosine kinase 2 [ERBB2] (inhibitor, inhibition; pIC50 8.5; human; PMID 21789172)
3. erb-b2 receptor tyrosine kinase 4 [ERBB4] (inhibitor, inhibition; pIC50 9.1; human; PMID 21789172)